Pathway figure: Matrix-derived coupling factors
Paper: Current perspectives on the multiple roles of osteoclasts: Mechanisms of osteoclast–osteoblast communication and potential clinical implications. Valentina Daponte, et al. eLife. 2024;13:e95083. PMC11003748, F1
Text mining of the figure suggests these Homo sapiens genes: WNT10B, BMP1, MTOR, IGF1, CXCL16

Caption: To carry out their bone resorptive activity, mature osteoclasts secrete serine proteases, MMPs, ADAMs, and BMPs that cleave latency-associated proteins and liberate coupling factors from the extracellular matrix (ECM). TGF-β1 and IGF-1 are the two major factors that are released from the ECM following osteoclast bone resorption. TGF-β1, released after cleavage of LTBP by osteoclast-secreted proteases, acts on osteoblast precursors by activating SMAD signaling to promote cell migration, and on osteoclasts to stimulate the production of WNT10B and CXCL16. WNT10B stimulates osteoblast differentiation and mineralization, while CXCL16 collaborates with TGF-β to enhance osteoblast precursor migration to the resorptive sites. IGF-1 is activated after cleavage of its regulatory protein IGFBP by proteases secreted by osteoblasts upon bone resorption. Active IGF-1 induces differentiation of osteoblast precursors recruited by TGF-β1 by activating the mammalian target of rapamycin(mTOR) signaling pathway. BMP-1: bone morphogenetic protein 1; CXCL16: C-X-C motif chemokine ligand 16; IGF-1: insulin-like growth factor 1; IGFBP: insulin-like growth factor-binding protein; LTBP: latent TGF-β-binding protein; MMPs: metalloproteinases; TGF-β1: transforming growth factor-β1.
